EIF4ENIF1 (eukaryotic translation initiation factor 4E nuclear import factor 1)
Signalling relations curated in SPIKE. Organism: Homo sapiens.

- Interacts with: KPNB1 (Y2H) [PMID 17145710]; CSE1L (Y2H) [PMID 17145710]; SMAD2 (IP) [PMID 16713569]; SMAD3 (IP) [PMID 16713569]; SMAD4 (IP) [PMID 16713569]; SMAD7 (IP) [PMID 16713569]; SMAD1 (IP) [PMID 16713569]; BCL6 (Y2H) [PMID 17145710]; EIF4E2 (IP) [PMID 16189514, 16713569]; ATXN1 (IP) [PMID 16713569]; EIF4E (IP) [PMID 16467844, 16713569]